Strategies to control therapeutic antibody glycosylation during bioprocessing: Synthesis and separation
Strategies to control therapeutic antibody glycosylation during bioprocessing: Synthesis and separation. Elizabeth Edwards, et al. Biotechnol Bioeng. 2022 Jun;119(6):1343-1358. PMC9310845, F4

Monoclonal antibody (mAb) glycosylation pathway in Chinese hamster ovary (CHO) cells with the FUT8 gene knocked out. This engineered pathway yields IgG mAbs with afucosylated glycans attached to Asn297. Created with BioRender.com
